Relations between molecules in a Homo sapiens pathway from PANTHER.
The pairs below are inferred automatically from reactions and complexes. Any citations are for those, not for the pair itself.

- L-aspartate 4-semialdehyde is used to produce L-homoserine.
- 4-phospho-L-aspartic acid is used to produce L-aspartate 4-semialdehyde.
- aspartate(2-) is used to produce 4-phospho-L-aspartic acid.
- THNSL1 controls production of L-threonine.

Genes (1): THNSL1
Small molecules (5): 4-phospho-L-aspartic acid; L-aspartate 4-semialdehyde; L-homoserine; L-threonine; aspartate(2-)

Pathway: Threonine biosynthesis